gallocatechin gallate
Rattus norvegicus, Comparative Toxicogenomics Database, MeSH C417940

Effects on cell and tissue processes:
- gallocatechin gallate results in decreased fat cell differentiation, in Bone Marrow, Mesenchymal Stem Cells, Cells, Cultured (PMID 21877759)
